# SLC1 (1-acyl-sn-glycerol-3-phosphate acyltransferase, P33333), Saccharomyces cerevisiae S288c

Lipid metabolism enzyme curated in SwissLipids (SLP:000000049). Curated reactions: 7.

- (9Z)-octadecenoyl-CoA + 1-hexadecanoyl-sn-glycero-3-phosphate => CoA + 1-hexadecanoyl-2-(9Z-octadecenoyl)-sn-glycero-3-phosphate [RHEA:33188]
- (9Z)-octadecenoyl-CoA + 1-octadecanoyl-sn-glycero-3-phosphate => CoA + 1-octadecanoyl-2-(9Z-octadecenoyl)-sn-glycero-3-phosphate [RHEA:37164]
- 1-(9Z-octadecenoyl)-sn-glycero-3-phospho-L-serine + (9Z)-octadecenoyl-CoA => CoA + 1,2-di-(9Z-octadecenoyl)-sn-glycero-3-phospho-L-serine [RHEA:37408]
- (9Z)-octadecenoyl-CoA + 1-acyl-sn-glycero-3-phospho-1D-myo-inositol => CoA + 1-acyl-2-(9Z)-octadecenoyl-sn-glycero-3-phospho-1D-myo-inositol [RHEA:37624]
- 1-heptadecanoyl-sn-glycero-3-phosphate + (9Z)-octadecenoyl-CoA => 1-heptadecanoyl-2-(9Z-octadecenoyl)-sn-glycero-3-phosphate + CoA [RHEA:37152]
- 1-heptadecanoyl-sn-glycero-3-phosphate + dodecanoyl-CoA => CoA + 1-heptadecanoyl-2-dodecanoyl-sn-glycero-3-phosphate [RHEA:44385]
- 1-heptadecanoyl-sn-glycero-3-phosphate + tetradecanoyl-CoA => 1-heptadecanoyl-2-tetradecanoyl-sn-glycero-3-phosphate + CoA [RHEA:44389]